4-amino-4-deoxy-alpha-L-arabinose undecaprenyl phosphate biosynthesis in Escherichia coli O157:H7 (strain EC4115 / EHEC)

Class: Glycolipid biosynthesis

Sub-pathway: 4-amino-4-deoxy-alpha-L-arabinose undecaprenyl phosphate from UDP-4-deoxy-4-formamido-beta-L-arabinose and undecaprenyl phosphate
Step 1 of 2: Undecaprenyl-phosphate 4-deoxy-4-formamido-L-arabinose transferase, gene arnC (ECH74115_3395), UniProt B5YX45, EC 2.4.2.53
  UDP-4-deoxy-4-formamido-beta-L-arabinose + di-trans,octa-cis-undecaprenyl phosphate = 4-deoxy-4-formamido-alpha-L-arabinopyranosyl di-trans,octa-cis-undecaprenyl phosphate + UDP [RHEA:27722]
  Location: Cell inner membrane; Multi-pass membrane protein
  Evidence for the pathway: by sequence model
Step 2 of 2: Probable 4-deoxy-4-formamido-L-arabinose-phosphoundecaprenol deformylase ArnD, gene arnD (ECH74115_3397), UniProt B5YXP9, EC 3.5.1.n3
  4-deoxy-4-formamido-alpha-L-arabinopyranosyl di-trans,octa-cis-undecaprenyl phosphate + H2O = 4-amino-4-deoxy-alpha-L-arabinopyranosyl di-trans,octa-cis-undecaprenyl phosphate + formate [RHEA:27734]
  Function: Catalyzes the deformylation of 4-deoxy-4-formamido-L-arabinose-phosphoundecaprenol to 4-amino-4-deoxy-L-arabinose-phosphoundecaprenol. The modified arabinose is attached to lipid A and is required for resistance to polymyxin and cationic antimicrobial peptides.
  Evidence for the pathway: by sequence model
